A mathematical model (cellular organisms)

Compartments: env (size 1) GO:0005623

Species
- R: initial 0; CHEBI:36080; GO:0016301
- S: initial 0; fixed
- Ep: fixed; KEGG C00562
- E: fixed; CHEBI:36080

Reactions
1. r0 (biochemical reaction): (nothing) => R
   essential activator: E
   rate = env * k0 * E
   GO:0009058
2. r2 (degradation): R => (nothing)
   essential activator: S
   rate = env * k2 * R * S
   GO:0009056
3. r3 (dephosphorylation): Ep => E
   rate = env * k3 * Ep / (Km3 + Ep)
   GO:0006470
4. r4 (phosphorylation): E => Ep
   enzymatic catalyst: R
   rate = env * k4 * R * E / (Km4 + E)
   GO:0006468

Rules and equations
- Km3 = J3 * Et
- Km4 = J4 * Et
- Ep = Et - E
- E = Et * goldbeter_koshland(k3, k4 * R, J3, J4)

Functions
- goldbeter_koshland(v1, v2, J1, J2) = 2 * v1 * J2 / (v2 - v1 + J1 * v2 + J2 * v1 + ((v2 - v1 + J1 * v2 + J2 * v1)^2 - 4 * (v2 - v1) * v1 * J2)^(1 / 2))

Parameters
k0 = 1 per s; k2 = 1 per M per s; k3 = 0.5 M per s; J3 = 0.01; k4 = 1 per s; J4 = 0.01; Et = 1 M

This is Tyson2003_NegFB_Homeostasis (BioModels BIOMD0000000309).

Organism: cellular organisms
Publication: PMID 12648679
Annotated as: GO:0051098

This is an SBML implementation the model of homeostastis by negative feedback (figure 1g) described in the article:
Sniffers, buzzers, toggles and blinkers: dynamics of regulatory and signaling pathways in the cell.
Tyson JJ, Chen KC, Novak B. Curr Opin Cell Biol. 2003 Apr;15(2):221-31. PubmedID:12648679; DOI:10.1016/S0955-0674(03)00017-6;
Abstract:
The physiological responses of cells to external and internal stimuli are governed by genes and proteins interacting in complex networks whose dynamical properties are impossible to understand by intuitive reasoning alone. Recent advances by theoretical biologists have demonstrated that molecular regulatory networks can be accurately modeled in mathematical terms. These models shed light on the design principles of biological control systems and make predictions that have been verified experimentally.
Originally created by libAntimony v1.4 (using libSBML 3.4.1)